Pathway figure: Engineering Biological Electron Transfer and Redox Pathways for Nanoparticle Synthesis
Paper: Engineering Biological Electron Transfer and Redox Pathways for Nanoparticle Synthesis. James Q. Boedicker, et al. Bioelectricity.  June 2021;3(2):126-135. PMC8380940, F1
Possible Homo sapiens genes, matched automatically to the figure's text: MAX, ARSA, ARSB

Caption: Engineering bacteria for nanoparticle synthesis utilizes native pathways for metal reduction. (A) Using techniques from synthetic biology, bacteria have been engineered to express genes related to nanoparticle formation, including redox enzymes, electron transfer pathways, and biomolecules that control the nucleation and growth of nanoparticles. Examples of native bacterial metal reduction pathways are shown in (B, C). (B) The arsenic reduction pathways in Shewanella sp. ANA-3 include both cytosolic and periplasmic redox enzymes. (C) The Mtr Pathway from Shewanella oneidensis is used for extracellular electron transport. Electrons from metabolic processes in the cell are passed through CymA on the IM to periplasmic electron shuttles and leave the cell through the Mtr cytochrome complex in the OM. From the Mtr complex, electrons move to extracellular electron acceptors, including redox shuttle molecules, such as flavins and metals. IM, inner membrane; OM, outer membrane.
